Organism: Mus musculus
Source: MouseCyc (gene list; steps from MetaCyc)

Genes (7): Nmnat1, Nmnat2, Nadsyn1, Nudt12, Naprt, Cd38, Bst1

This is the pathway pyridine nucleotide cycling

Identifier: PYRNUCYC-PWY
